# WhcD-WhiA regulon

Organism: Corynebacterium glutamicum ATCC 13032
Source: Abasy Atlas

Activated targets (3):
- cg2363, hypothetical protein: strong evidence
- dtsR1 (cg0812), acetyl/propionyl-COA carboxylase subunit beta: strong evidence
- ftsZ (cg2366), cell division protein FtsZ: strong evidence
